TUBGCP2
Organism: Homo sapiens

Complexes listed under this subunit:
1. TUBGCP3, TUBGCP2 [PDB; PDB:6v6b]
2. MZT2A, CDK5RAP2 x2, TUBGCP2 [PDB; PDB:6x0v]
3. g-TuRC complex: TUBGCP3, TUBGCP6, TUBGCP5, TUBGCP2, TUBGCP4 [SIGNOR]
4. MZT2B, MZT2A, NEDD1, TUBGCP3, TUBGCP6, TUBGCP5, TUBGCP2, TUBGCP4 [KEGG-MEDICUS]
5. Pericentrin-GCP complex: PCNT, TUBGCP3, TUBGCP2 [CORUM, Compleat; PMID 15146056]
6. MZT2B, MZT2A, NEDD1, TUBGCP3, TUBGCP6, TUBGCP5, TUBGCP2, TUBGCP4, TPX2 [KEGG-MEDICUS]